Caption: Schematic presentation of a positive feedback loop involving miR-25/LATS2/YAP/TAZ/TEAD/MCM7/miR-25 in lung cancer.
Paper: miR-25 Promotes Cell Proliferation, Migration, and Invasion of Non-Small-Cell Lung Cancer by Targeting the LATS2/YAP Signaling Pathway. Tangwei Wu, et al. Oxid Med Cell Longev. 2019;2019:9719723. PMC6604298, Figure 6
Pathway figure: Schematic presentation of a positive feedback loop involving miR-25/LATS2/YAP/TAZ/TEAD/MCM7/miR-25 in lung cancer
